Reaction: Phosphatidate-Ld-Sm-Pool + H2O = 1,2-Diacylglycerol-Ld-Sm-Pool + 2 H(+) + phosphate
Mass and charge balanced.
Compounds:
- Phosphatidate-Ld-Sm-Pool (MNXM1089005; biggM:HC02054), C5H7O8P*2, charge 0, SMILES [*]C(=O)OCC(COP(=O)(O)O)OC([*])=O
- H2O (WATER; mnx:WATER), H2O, charge 0, SMILES [H]O[H]
- 1,2-Diacylglycerol-Ld-Sm-Pool (MNXM1089008; biggM:HC02060), C5H6O5*2, charge 0, SMILES [*]C(=O)OCC(CO)OC([*])=O
- H(+) (MNXM1; mnx:PROTON), H, charge 1, SMILES [H+]
- phosphate (MNXM9; chebi:43474), HO4P, charge -2, SMILES [H]OP(=O)([O-])[O-]

The same reaction in each source database:
- BiGG: Phosphate + 1,2-Diacylglycerol-Ld-Sm-Pool = H2O H2O + Phosphatidate-Ld-Sm-Pool

Names: Phosphatidate Phosphatase

Source identifiers: BiGG HMR_0601
MetaNetX MNXR158360
